Caption: Transcriptional changes for genes in the 3-HP/4-HB carbon fixation pathway in response to ammonia starvation, recovery from starvation, Cu limitation, and Cu toxicity conditions. The color scheme of expression and treatment comparison to controls are the same as that described in . P-value cutoff of 0.05 was taken as the threshold of the significant alteration in expression relative to controls. Pink dashed boxes contain the expression patterns of multi-subunits or paralogs of carbon fixation enzymes.
Paper: Stress response of a marine ammonia-oxidizing archaeon informs physiological status of environmental populations. Wei Qin, et al. ISME J. 2018 Feb;12(2):508-519. PMC5776466, F3
Pathway figure: Transcriptional changes for genes in the 3-HP/4-HB carbon fixation pathway in response to ammonia starvation, recovery from starvation, Cu limitation, and Cu toxicity conditions
